# L20_leader regulon

Organism: Clostridium bolteae ATCC BAA-613
Source: RegPrecise 3
Regulator type: RNA regulatory element
Size: 3 genes in 1 operons
Method: comparative genomics reconstruction; positions are relative to the first gene's start codon

Regulated operons:
Operon infC-rpmI-rplT
  Element: GACAGGAAAGCAGGT... at -240 (score 16)
  infC (CLOBOL_05438): Translation initiation factor 3
  rpmI (CLOBOL_05437): LSU ribosomal protein L35p
  rplT (CLOBOL_05436): LSU ribosomal protein L20p

Biological process: Ribosome biogenesis
Regulator family: RF00558
Regulog: L20_leader - Clostridiaceae
